Complex: Casein kinase II complex, CKA1-CKA2 variant
Organism: Saccharomyces cerevisiae S288C
Complex Portal accession: CPX-581
Also called: CK2; CK-2; CKII; casein kinase 2; casein kinase II; CSK21-CSK22-CSK2B-CSK2C complex
Assembly: Heterotetramer

Serine/threonine-protein kinase complex involved in regulation of cell cycle progression, presumably through phosphorylation of target proteins. CK2 may also have role(s) in inhibiting apoptosis. Phosphorylates serine or threonine residues proximal to acidic amino acids (consensus Ser-Xaa-Xaa-Acidic where acidic residue may be Glu, Asp, pSer or pTYr). Thought to be a dual-specificity kinase in yeast, also able to phosphorylate tyrosine residues, although with less favourable kinetic parameters. ATP or GTP can serve as a phosphate donor. Disruption of CKA1 or CKA2 is not lethal, but disruption of both is synthetic lethal. CKA1 and CKA2 functional overlap is not complete, as yeast with temperature sensitive alleles of CKA1 or CKA2 display distinct phenotypes and different combinations of CKA subunits affect substrate specificity and sub-cellular localization. Disruption of CKB1 or CKB2 causes sensitivity to NaCl and LiCl. Disruption of both CKB1 and CKB2 is not synthetic lethal, although the regulatory subunits are responsible for the structural integrity of the holoenzyme. Much of CK2B is phosphorylated on autophosphorylation site and also in a cell cycle-dependent manner.

Properties: Km for ATP=7.5uM, KM for GTP=52uM. MW = 150,000 Da.CK2 isoenzymes composed of catalytic alpha and/or alpha-prime subunits with homodimers of regulatory beta2 or beta-prime2 subunits are apparently not formed.

Gene Ontology: GTP binding (GO:0005525); ATP binding (GO:0005524); regulation of cell cycle (GO:0051726); protein serine/threonine kinase activity (GO:0004674); protein kinase CK2 complex (GO:0005956)

Components:
CKA1 (Casein kinase II subunit alpha, UniProt P15790), 1 copy
CKA2 (Casein kinase II subunit alpha', UniProt P19454), 1 copy
CKB2 (Casein kinase II subunit beta', UniProt P38930), 1 copy
CKB1 (Casein kinase II subunit beta, UniProt P43639), 1 copy

EC: 2.7.11.1
Evidence: biological system reconstruction evidence based on inference from background scientific knowledge used in manual assertion (ECO:0005547)
References: PMID 7592778, PMID 12396231, PMID 16607517, PMID 16265593